Pathway figure: Simplified overview of the neuropeptide/hormone signalling pathway at moulting
Paper: Ancient origins of arthropod moulting pathway components. André Luiz de Oliveira, et al. eLife. 2019;8:e46113. PMC6660194, Figure 1
Automatic matches of the figure's words to Drosophila melanogaster gene names (unchecked): Ptth, ETH, CCAP, Eh

Caption: PTTH initiates a signalling cascade that results in the biosynthesis of ecdysone. The decline of the ecdysone titre triggers the release of ETH that, in turn, causes the release of EH. These two hormones mutually enhance one another in a positive feedback loop to control and regulate pre-ecdysis behaviour. With the ensuing release of CCAP, caused by EH, pre-ecdysis ceases and the ecdysis motor program is started. Finally, bursicon responds to the increasing levels of CCAP and initiates post-ecdysis behaviour and cuticle tanning. This figure is based on the studies of and . Animal silhouettes were obtained under Public Domain licence at phylopic (http://phylopic.org/), unless otherwise indicated. Beetle: T. Michael Keesey after Ponomarenko (available for reuse under https://creativecommons.org/publicdomain/zero/1.0/); moth: by Gareth Monger (available for reuse under https://creativecommons.org/licenses/by/3.0/); Drosophila: Thomas Hegna (available for reuse under https://creativecommons.org/publicdomain/zero/1.0/).
